The SARS3b Protein (SARS3b) Family (TC 9.B.375)
===============================================

Transporter Classification Database family. Class 9: Incompletely Characterized Transport Systems; subclass 9.B: Putative transport proteins. 2 transport systems.

9.B.375.1.1  SARS3b protein of 154 aas and possibly as many as 3 (not very hydrophobic) TMSs.
  Example: SARS3b of severe acute respiratory syndrome-related (SARS) coronavirus
  Protein: NP_828853.1 - hypothetical protein sars3b - Severe acute respiratory syndrome-related coronavirus

9.B.375.1.2  ORF3b of 114 aas and possibly 3 poorly hydrophobic TMSs. This protein is 90% identical to the one with TC#9.B.375.1.1
  Example: ORF3b of BtRf-BetaCoV/JL2012
  Protein: AIA62279.1 - hypothetical protein ORF3b - BtRf-BetaCoV/JL2012